POGLUT1
Type: protein
Organism: Homo sapiens
Identifier: Q8NBL1
Protein name: Protein O-glucosyltransferase 1

Targets:
- POGLUT1 up-regulates NOTCH2 by binding. PMID 22872643
- POGLUT1 up-regulates NOTCH (protein family) by glycosylation. PMID 22872643
- POGLUT1 up-regulates NOTCH1 by glycosylation. PMID 22872643